Relations of Homo sapiens ITPR1-DT in Comparative Toxicogenomics Database, through Pathway Commons

ITPR1-DT is affected by S-(1,2-dichlorovinyl)-L-cysteine [PMID 35811015]; lipopolysaccharide [PMID 35811015]; perfluorooctanoic acid [PMID 36326898].